Pathway figure: Noncanonical functions of MAPK are emerging targets for BRAFV600E-mutated cancers
Paper: Overcoming Resistance to Therapies Targeting the MAPK Pathway in BRAF-Mutated Tumours. Emily L. Paton, et al. J Oncol. 2020;2020:1079827. PMC7199609, F2
Text mining of the figure suggests these Homo sapiens genes: GAN, CGAS, BRAF, MT-TF, PIR, GER
Text mining of the figure suggests these Mus musculus genes: ras, Gan, Cgas, Braf, ba, mt-Tf, Pir, oe

Caption: Noncanonical functions of MAPK are emerging targets for BRAFV600E-mutated cancers. (a) MAPK mediates apoptosis by inhibiting BH3-only proteins that activate proapoptotic BAX and BAK proteins. BCL-2 proteins inhibit caspase-mediated apoptosis by sequestering BAX and BAK to prevent release of mitochondrial cytochrome c. (b) MAPK proteins associate with KSR2, GRP78, and endosomes to localize to the ER. Translocation to the ER is required for ERK reactivation, ATF4 phosphorylation, and subsequent autophagy. (c) MAPK negatively regulates PI3K/AKT/mTOR through TSC1 dimers. The Insulin receptor substrate (IRS) recruits PI3K to the membrane resulting in activation and conversion of phosphatidylinositol-4,5-bisphosphate (PIP2) to phosphatidylinositol-3,4, 5-triphosphate (PIP3). The second messenger PIP3 promotes the activation of AKT. AKT inhibits the dimerization and activation of TSC1 and TSC2, leading to mTOR activation. (d) Downstream ERK inhibits the metabolic sensor AMPK, which modulates the MAPK pathway via phosphorylation of serine 729 on BRAF, likely representing a regulatory feedback loop. AMPK promotes catabolism, including lipid breakdown and autophagy.
